One subsystem of Scott2024 - Genome-scale metabolic model of Clostridium luticellarii (BioModels MODEL2411260001), a genome-scale metabolic model of Clostridium luticellarii: 16 reactions and 17 genes.
The model assigns no subsystems; reactions are grouped by the KEGG pathway of their KEGG reaction, so a group may be only a fragment of its pathway.

1. Aspartate racemase, EC 5.1.1.13
   D-Aspartate ⇌ L-Aspartate  (cytosol)
   Genes: PRR80932.1
   Rhea 14975, 14976; KEGG R00491; MetaNetX MNXR96097

2. Adenylosuccinate synthase, EC 6.3.4.4
   L-Aspartate + GTP + IMP → N6-(1,2-Dicarboxyethyl)-AMP + GDP + 2 H+ + Phosphate  (cytosol)
   Genes: CLJU_RS20860
   Rhea 15755, 15756; KEGG R01135; MetaNetX MNXR95495

3. Adenylsuccinate lyase, EC 4.3.2.2
   N6-(1,2-Dicarboxyethyl)-AMP → AMP + Fumarate  (cytosol)
   Genes: PRR83095.1
   Rhea 16854, 16853; KEGG R01083; MetaNetX MNXR95493

4. Argininosuccinate lyase, EC 4.3.2.1
   N(omega)-(L-Arginino)succinate ⇌ L-Arginine + Fumarate  (cytosol)
   Genes: PRR84428.1
   Rhea 24021, 24020; KEGG R01086; MetaNetX MNXR138059

5. Argininosuccinate synthase, EC 6.3.4.5
   L-Aspartate + ATP + L-Citrulline → AMP + N(omega)-(L-Arginino)succinate + H+ + Diphosphate  (cytosol)
   Genes: CLJU_RS03295
   Rhea 10933, 10935; KEGG R01954; MetaNetX MNXR138060

6. Asparagine synthase (glutamine-hydrolysing), EC 6.3.5.4
   L-Aspartate + ATP + L-Glutamine + H2O → AMP + L-Asparagine + L-Glutamate + H+ + Diphosphate  (cytosol)
   Genes: CLJU_RS08700
   Rhea 12231, 12229; KEGG R00578; MetaNetX MNXR96059

7. L-alanine transaminase, EC 2.6.1.2
   2-Oxoglutarate + L-Alanine ⇌ L-Glutamate + Pyruvate  (cytosol)
   Genes: CLJU_RS10450
   Rhea 19453, 19455; KEGG R00258; MetaNetX MNXR95698

8. Aspartate transaminase, EC 2.6.1.1
   2-Oxoglutarate + L-Aspartate ⇌ L-Glutamate + Oxaloacetate  (cytosol)
   Genes: CLJU_RS10450
   Rhea 21824, 21827; KEGG R00355; MetaNetX MNXR96079

9. Glutamine synthetase, EC 6.3.1.2
   ATP + L-Glutamate + Ammonium → ADP + L-Glutamine + H+ + Phosphate  (cytosol)
   Genes: PRR85624.1
   Rhea 16172, 16171; KEGG R00253; MetaNetX MNXR100024

10. Carbamoyl-phosphate synthase (glutamine-hydrolysing), EC 6.3.5.5
   2 ATP + L-Glutamine + H2O + Bicarbonate → 2 ADP + Carbamoyl phosphate + L-Glutamate + 2 H+ + Phosphate  (cytosol)
   Genes: CLJU_RS02150 and CLJU_RS02155
   Rhea 18635, 18633; KEGG R00575; MetaNetX MNXR96485

11. Aspartate carbamoyltransferase, EC 2.1.3.2
   L-Aspartate + Carbamoyl phosphate → N-Carbamoyl-L-aspartate + H+ + Phosphate  (cytosol)
   Genes: CLJU_RS17595
   Rhea 20015, 20014; KEGG R01397; MetaNetX MNXR96080

12. Glutamate dehydrogenase (NADP), EC 1.4.1.13, 1.4.1.3, 1.4.1.4
   L-Glutamate + H2O + Nicotinamide adenine dinucleotide phosphate ⇌ 2-Oxoglutarate + H+ + Nicotinamide adenine dinucleotide phosphate - reduced + Ammonium  (cytosol)
   Genes: PRR81537.1
   Rhea 11613, 11614; KEGG R00248; MetaNetX MNXR100086

13. Glutamate synthase (NADPH), EC 1.4.1.13
   2-Oxoglutarate + L-Glutamine + H+ + Nicotinamide adenine dinucleotide phosphate - reduced → 2 L-Glutamate + Nicotinamide adenine dinucleotide phosphate  (cytosol)
   Genes: CLJU_RS08530 and gltD
   Rhea 15503, 15501; KEGG R00114; MetaNetX MNXR100291

14. Glutamine phosphoribosyldiphosphate amidotransferase, EC 2.4.2.14
   L-Glutamine + H2O + 5-Phospho-alpha-D-ribose 1-diphosphate → L-Glutamate + Diphosphate + 5-Phospho-beta-D-ribosylamine  (cytosol)
   Genes: CLJU_RS04215
   Rhea 14905, 14908; KEGG R01072; MetaNetX MNXR100287

15. Aspartate 4-decarboxylase, EC 4.1.1.12
   L-Aspartate + H+ → L-Alanine + CO2  (cytosol)
   Genes: PRR82770.1
   Rhea 12622, 12623; KEGG R00397; MetaNetX MNXR96078

16. Succinate-semialdehyde dehydrogenase (NAD), EC 1.2.1.16, 1.2.1.24
   H2O + Nicotinamide adenine dinucleotide + Succinic semialdehyde → 2 H+ + Nicotinamide adenine dinucleotide - reduced + Succinate  (cytosol)
   Genes: PRR85740.1
   Rhea 13218, 13219; KEGG R00713; MetaNetX MNXR104540

Genes: CLJU_RS20860, CLJU_RS10450, CLJU_RS03295, CLJU_RS02150, CLJU_RS02155, CLJU_RS08700, CLJU_RS04215, CLJU_RS08530, gltD, PRR83095.1, PRR82770.1, PRR80932.1, PRR84428.1, PRR85624.1, PRR85740.1, PRR81537.1, CLJU_RS17595

Subsystem: Alanine, aspartate and glutamate metabolism